Candidate Homo sapiens genes, from OCR of the figure and alias matching: CREB1, MTOR, GPI, F2, HIF1A, PGK1, ALYREF, HULC, STAT3, LDHA

Caption: Regulation of glucose metabolism in cancer cells. Glucose metabolism includes glycolysis and the pentose phosphate pathway (PPP) in the cytoplasm, and the TCA cycle in the mitochondria. In tumor cells, most of the enzymes and glucose transport proteins of the glucose metabolic pathway are altered in expression, and the regulatory mechanisms of these alterations are partially represented in the figure, as detailed in the original document. 6PGDH, 6‐phosphogluconate dehydrogenase; 6PGL, 6‐phosphogluconolactone; CA, citric acid; F1,6P, fructose‐1,6bisphosphate; F6P, fructose‐6phosphate; G6P, glucose‐6phosphate; G6PDH, glucose6‐phosphate dehydrogenase; GLUTs, glucose transporters; GPI, glucose‐6‐phosphateisomerase; HK, hexokinase; LDHA, lactate dehydrogenase A; PDH, pyruvate dehydrogenase; PFK‐1, phosphofructokinase‐1; PGK1, phosphoglycerate kinase 1; PKM2, pyruvate kinase isozyme type 2; Ru5P, ribulose 5‐phosphate; TCA, cycle tricarboxylic acid cycle
Paper: Aberrant Energy Metabolism in Tumors and Potential Therapeutic Targets. Shuhao Fan, et al. Genes Chromosomes Cancer. 2024 Nov 25;63(11). PMC11587691, F1
Pathway figure: Glucose metabolism in cancer cells
